Relations of Homo sapiens ubiquinol-10 in Recon X, through Pathway Commons
These relations were computed from reaction records, so a cited paper may support only one of the underlying steps.

ubiquinol-10 is produced from 1-pyrroline-5-carboxylate [PMID 18506409]; 2-methylbutanoyl-CoA(4-) [PMID 6401712]; butyryl-CoA(4-) [PMID 1774065, 3597357, 6240978, 7876265, 17603022]; coenzyme Q10 [PMID 1774065, 2843227, 3081514, 3597357, 4062874, 6240978 and 26 more]; decanoyl-CoA(4-) [PMID 1774065, 3597357, 6240978, 7876265, 17603022]; glutaryl-CoA(5-) [PMID 3081514]; hexanoyl-CoA [PMID 1774065, 3597357, 6240978, 7876265, 17603022]; isobutyryl-CoA(4-) [PMID 3597357, 6401712, 6874697, 12855692]; isovaleryl-CoA(4-) [PMID 3597357, 9214289]; lauroyl-CoA(4-) [PMID 1774065, 3597357, 6240978, 7876265, 17603022]; myristoyl-CoA(4-) [PMID 1774065, 3597357, 6240978, 7876265, 17603022]; octanoyl-CoA(4-) [PMID 1774065, 3597357, 6240978, 7876265, 17603022]; palmitoyl-CoA(4-) [PMID 1774065, 3597357, 6240978, 7876265, 17603022]; propionyl-CoA(4-) [PMID 3597357, 4062874, 10502673]; succinate(2-) [PMID 2843227, 14249115, 14946179, 15652751, 15987702, 16143825 and 7 more].
ubiquinol-10 is used to produce 1-pyrroline-5-carboxylate [PMID 18506409]; 2-methylbutanoyl-CoA(4-) [PMID 6401712]; coenzyme Q10 [PMID 3081514, 3597357, 6401712, 9214289, 9223282, 18506409]; glutaryl-CoA(5-) [PMID 3081514]; isovaleryl-CoA(4-) [PMID 3597357, 9214289].
ubiquinol-10 reacts with 2-methylcrotonoyl-CoA(4-) [PMID 6401712]; 3-methylbut-2-enoyl-CoA(4-) [PMID 3597357, 9214289]; L-proline [PMID 18506409]; carbon dioxide [PMID 3081514]; crotonoyl-CoA(4-) [PMID 3081514].